Pathway: LPS lipid A biosynthesis
Organism: Streptococcus suis (strain 98HAH33)

Class: Bacterial outer membrane biogenesis

Member: Bifunctional protein GlmU, gene glmU (SSU98_1594), UniProt A4W313, EC 2.7.7.23, 2.3.1.157
  alpha-D-glucosamine 1-phosphate + acetyl-CoA = N-acetyl-alpha-D-glucosamine 1-phosphate + CoA + H(+) [RHEA:13725]
  N-acetyl-alpha-D-glucosamine 1-phosphate + UTP + H(+) = UDP-N-acetyl-alpha-D-glucosamine + diphosphate [RHEA:13509]
  Cofactors: Mg(2+)
  Location: Cytoplasm
  Function: Catalyzes the last two sequential reactions in the de novo biosynthetic pathway for UDP-N-acetylglucosamine (UDP-GlcNAc). The C-terminal domain catalyzes the transfer of acetyl group from acetyl coenzyme A to glucosamine-1-phosphate (GlcN-1-P) to produce N-acetylglucosamine-1-phosphate (GlcNAc-1-P), which is converted into UDP-GlcNAc by the transfer of uridine 5-monophosphate (from uridine 5-triphosphate), a reaction catalyzed by the N-terminal domain.
  Evidence for the pathway: by sequence model
